A lipid-related gene of Macaca mulatta (LIPID MAPS Proteome Database).

EC Number: 3.1.4.11
Catalytic Activity: 1-phosphatidyl-1D-myo-inositol 4,5- bisphosphate + H(2)O = 1D-myo-inositol 1,4,5-trisphosphate + diacylglycerol.
Similarity: Contains 1 C2 domain.
Similarity: Contains 1 PH domain.
Similarity: Contains 1 PI-PLC X-box domain.
Similarity: Contains 1 PI-PLC Y-box domain.
Similarity: Contains 2 EF-hand domains.
Similarity: Contains C2 domain.
Similarity: Contains Cdomain.
Similarity: Contains PH domain.
Similarity: Contains PI-PLC X-box domain.
Similarity: Contains PI-PLC Y-box domain.
KEGG pathways: Calcium signaling pathway; Inositol phosphate metabolism; Inositol phosphate metabolism, PI=> PIP2 => Ins(1,4,5)P3 => Ins(1,3,4,5)P4; Metabolic pathways; Phosphatidylinositol signaling system; Thyroid hormone signaling pathway
GO function: calcium ion binding (IEA); phosphatidic acid binding (IEA); phosphatidylinositol phosphate binding (IEA); phosphatidylinositol phospholipase C activity (IEA); phosphatidylserine binding (IEA); signal transducer activity (IEA)
GO process: angiogenesis (IEA); intracellular signal transduction (IEA); labyrinthine layer blood vessel development (IEA); lipid catabolic process (IEA); regulation of cell proliferation (IEA)
GO component: cytosol (IEA); extracellular vesicular exosome (IEA)
Domains: 1-phosphatidylinositol 4,5-bisphosphate phosphodiesterase delta-1; C2 domain; EF-Hand 1, calcium-binding site; EF-hand domain; EF-hand domain pair; PLC-like phosphodiesterase, TIM beta/alpha-barrel domain; Phosphoinositide phospholipase C family; Phospholipase C, phosphatidylinositol-specific , X domain; Phospholipase C, phosphatidylinositol-specific, Y domain; Phospholipase C, phosphoinositol-specific, EF-hand-like; Pleckstrin homology domain; Pleckstrin homology-like domain

Together, these records describe PLCD1, phospholipase C, delta 1 (Macaca mulatta).